EC 3.6.3.49: channel-conductance-controlling ATPase (BRENDA)
Reaction: ATP + H2O = ADP + phosphate
Class: Hydrolases > Acting on acid anhydrides > Acting on acid anhydrides to catalyse transmembrane movement of substances
Synonyms: ABCC7, CFTR, CFTR channel, CFTR Cl- channel, cystic fibrosis conductance regulator, cystic fibrosis transmembrane conductance regulator, cystic fibrosis transmembrane regulator, cystic-fibrosis membrane-conductance protein, EBCR, epithelial basolateral chloride conductance regulator, More, transmembrane domains of cystic fibrosis transmembrane conductance regulator, transmembrane domains of cystic fibrosis transmembrane conductance regulator channel